E3 ubiquitin-protein ligase ZNF598
KEGG ortholog K22381
Symbol: ZNF598
EC: 2.3.2.27

Functional classification
  KEGG Orthology (KO) > Brite Hierarchies > Protein families: genetic information processing > Ubiquitin system
  Enzymes > 2. Transferases > 2.3  Acyltransferases > 2.3.2  Aminoacyltransferases > 2.3.2.27  RING-type E3 ubiquitin transferase
  Ubiquitin system > Ubiquitin ligases (E3) > Single Ring-finger type E3 > Other single Ring-finger type E3

Genes in model organisms
  Homo sapiens (human): ZNF598
  Mus musculus (house mouse): Zfp598
  Drosophila melanogaster (fruit fly): CG11414
  Caenorhabditis elegans (nematode): znf-598
  Saccharomyces cerevisiae (budding yeast): HEL2
  Arabidopsis thaliana (thale cress): AT2G47090, AT3G62240
  Rattus norvegicus (rat): Zfp598
  Danio rerio (zebrafish): znf598
  Schizosaccharomyces pombe (fission yeast): hel2
  Oryza sativa japonica (Japanese rice): 4338285

References
  Juszkiewicz S and Hegde RS. Initiation of Quality Control during Poly(A) Translation Requires Site-Specific Ribosome Ubiquitination. Mol Cell 65:743-750.e4 (2017) doi:10.1016/j.molcel.2016.11.039
